Thyroid gland development and TH hormone synthesis enabled by duox and duox2 (D.rerio)
GO-CAM causal activity model. Organism: Danio rerio.
Gene products: duox, duoxa

Activities:
1. activity of duox [PMID 31678421]
   is causally upstream of or within thyroid hormone generation [PMID 31678421]

2. activity of duox [PMID 31678421]
   is causally upstream of or within thyroid gland development [PMID 31678421]

3. activity of duoxa [PMID 31678421]
   is causally upstream of or within thyroid gland development [PMID 31678421]
Other statements:
- duox
- molecular_function
- thyroid gland development
- thyroid hormone generation